Beclin 1 as a switch between homeostasis and apoptosis in neurodegeneration
Proteolytic cleavage of Beclin 1 exacerbates neurodegeneration. Gregor Bieri, et al. Mol Neurodegener. 2018;13:68. PMC6310967, F8

Beclin 1 as a switch between homeostasis and apoptosis in neurodegeneration. Schematic representation of the potential roles of Beclin 1. Under homeostatic conditions (left) Beclin 1 acts as a scaffold for different protein complexes mediating various cellular processes. Long-lived proteins and organelles can be degraded in the autophagy-lysosomal degradation pathway. Beclin 1 can also regulate endocytosis and receptor recycling, crucial processes for growth factor signaling in neurons. In response to stress (right) caspases become activated and cleave Beclin 1 into N-terminal and C-terminal fragments, impairing its interactions with other proteins and homeostatic functions. Additionally, the C-terminal fragment can prime the cell for apoptotic stimuli. In the context of neurodegeneration, the C-terminal fragment can potentiate the effect of caspase activation and exacerbate apoptosis and neuronal cell death

Candidate Homo sapiens genes, from OCR of the figure and alias matching: CASP14, CASP2, CASP7, CASP1, CASP5, CASP12, CASP6, CASP8, CASP9, CASP10, CASP3, CASP4
